Organism: Marinomonas sp. (strain MWYL1)

Sub-pathway: L-tryptophan from chorismate
Step 2 of 5: Anthranilate phosphoribosyltransferase, gene trpD (Mmwyl1_1062), UniProt A6VU64, EC 2.4.2.18
  N-(5-phospho-beta-D-ribosyl)anthranilate + diphosphate = 5-phospho-alpha-D-ribose 1-diphosphate + anthranilate [RHEA:11768]
  Cofactors: Mg(2+)
  Function: Catalyzes the transfer of the phosphoribosyl group of 5-phosphorylribose-1-pyrophosphate (PRPP) to anthranilate to yield N-(5'-phosphoribosyl)-anthranilate (PRA).
  Evidence for the pathway: by sequence model
Step 3 of 5: N-(5'-phosphoribosyl)anthranilate isomerase, gene trpF (Mmwyl1_2041), UniProt A6VWY4, EC 5.3.1.24
  N-(5-phospho-beta-D-ribosyl)anthranilate = 1-(2-carboxyphenylamino)-1-deoxy-D-ribulose 5-phosphate [RHEA:21540]
  Evidence for the pathway: by sequence model

Pathway: L-tryptophan biosynthesis (amino-acid biosynthesis) in Marinomonas sp. (strain MWYL1).
